# pseudouridine degradation (PWY-6019)

Organism: Pseudomonas aeruginosa PAO1
Source: PAMDB

## Proteins
probable pseudouridylate synthase (PA0733)

## Metabolites
ATP; pseudouridine; H+; ADP; uracil; H2O; pseudouridine+5%27-phosphate